ILV6, acetolactate synthase regulatory subunit (Saccharomyces cerevisiae S288c)
============================================================

Lipid-related gene in the LIPID MAPS Proteome Database (LMP006909). Gene ID 850348. UniProt P25605.

Synonyms: -
Function: Stimulates activity of the acetolactate synthase catalytic subunit ILV2 seven- to tenfold and confers sensitivity to inhibition by valine and activation by ATP
Function: Stimulates activity of the acetolactate synthase catalytic subunit ILV2 seven- to tenfold and confers sensitivity to inhibition by valine and activation by ATP. {ECO:0000269 PubMed:10213630}.
Pathway: Amino-acid biosynthesis; L-isoleucine biosynthesis; L- isoleucine from 2-oxobutanoate: step 1/4.
Pathway: Amino-acid biosynthesis; L-valine biosynthesis; L-valine from pyruvate: step 1/4.
Similarity: Belongs to the acetolactate synthase small subunit family
Similarity: Belongs to the acetolactate synthase small subunit family. {ECO:0000305}.
Similarity: Contains 1 ACT domain. {ECO:0000255 PROSITE- ProRule:PRU01007}.
Subcellular Location: Mitochondrion.
Subunit: The acetolactate synthase complex contains the catalytic regulatory subunit ILV2 and the regulatory small subunit ILV6.
KEGG pathways: 2-Oxocarboxylic acid metabolism; Biosynthesis of amino acids; Biosynthesis of secondary metabolites; Butanoate metabolism; C5-Branched dibasic acid metabolism; Isoleucine biosynthesis, threonine => 2-oxobutanoate => isoleucine; Metabolic pathways; Pantothenate and CoA biosynthesis; Valine/isoleucine biosynthesis, pyruvate => valine / 2-oxobutanoate => isoleucine; Valine, leucine and isoleucine biosynthesis
BioCyc pathways: acetoin biosynthesis I; isoleucine biosynthesis; superpathway of acetoin and butanediol biosynthesis; superpathway of leucine, valine, and isoleucine biosynthesis; valine biosynthesis
GO function: acetolactate synthase activity (IDA); amino acid binding (IEA); enzyme regulator activity (IDA)
GO process: branched-chain amino acid biosynthetic process (IDA); isoleucine biosynthetic process (IEA); regulation of catalytic activity (IDA); valine biosynthetic process (IEA)
GO component: acetolactate synthase complex (IDA); mitochondrial nucleoid (IDA)
Domains: ACT domain; Acetalactate_synth_ssu; Acetolactate_synth_ssu_C